Reaction: fumigaclavine B + acetyl-CoA = fumigaclavine A + CoA
Mass and charge balanced.
Compounds:
- fumigaclavine B (MNXM1100557; chebi:67146), C16H21N2O, charge 1, SMILES C[C@H]1C[NH+](C)[C@@H]2CC3=CNC4=CC=CC(=C34)[C@H]2[C@H]1O
- acetyl-CoA (MNXM1104266; chebi:57288), C23H34N7O17P3S, charge -4, SMILES CC(=O)SCCNC(=O)CCNC(=O)[C@H](O)C(C)(C)COP(=O)([O-])OP(=O)([O-])OC[C@H]1O[C@@H](N2C=NC3=C2N=CN=C3N)[C@H](O)[C@@H]1OP(=O)([O-])[O-]
- fumigaclavine A (MNXM1100968; chebi:67145), C18H23N2O2, charge 1, SMILES CC(=O)O[C@@H]1[C@@H]2C3=C4C(=CNC4=CC=C3)C[C@H]2[NH+](C)C[C@@H]1C
- CoA (MNXM727276; chebi:57287), C21H32N7O16P3S, charge -4, SMILES CC(C)(COP(=O)([O-])OP(=O)([O-])OC[C@H]1O[C@@H](N2C=NC3=C2N=CN=C3N)[C@H](O)[C@@H]1OP(=O)([O-])[O-])[C@@H](O)C(=O)NCCC(=O)NCCS

The same reaction in each source database:
- MetaCyc: fumigaclavine B + acetyl-CoA => fumigaclavine A + coenzyme A
- Rhea: fumigaclavine B + acetyl-CoA = fumigaclavine A + CoA
- ModelSEED: Acetyl-CoA + (2R,3S,4S,7R)-3-hydroxy-4,6-dimethyl-6,11-diazatetracyclo[7.6.1.02,7.012,16]hexadeca-1(16),9,12,14-tetraen-6-ium = CoA + (2R,3S,4S,7R)-3-(acetyloxy)-4,6-dimethyl-6,11-diazatetracyclo[7.6.1.02,7.012,16]hexadeca-1(16),9,12,14-tetraen-6-ium

Names: fumigaclavine B acetylase; fumigaclavine B O-acetyltransferase
EC numbers: 2.3.1.205 (fumigaclavine B O-acetyltransferase)
Source identifiers: MetaCyc RXN-11366, Rhea 34267, ModelSEED rxn43562
MetaNetX MNXR150774
